Oxidative phosphorylation in Choristoneura pinus (Jack pine budworm) (Archips pinus)

Class: Energy metabolism

Member: Cytochrome c oxidase subunit 1, gene COI, UniProt P67794, EC 7.1.1.9
  4 Fe(II)-[cytochrome c] + O2 + 8 H(+)(in) => 4 Fe(III)-[cytochrome c] + 2 H2O + 4 H(+)(out) [RHEA:11436]
  Cofactors: heme, Cu cation
  Location: Mitochondrion inner membrane; Multi-pass membrane protein
  Function: Component of the cytochrome c oxidase, the last enzyme in the mitochondrial electron transport chain which drives oxidative phosphorylation. The respiratory chain contains 3 multisubunit complexes succinate dehydrogenase (complex II, CII), ubiquinol-cytochrome c oxidoreductase (cytochrome b-c1 complex, complex III, CIII) and cytochrome c oxidase (complex IV, CIV), that cooperate to transfer electrons derived from NADH and succinate to molecular oxygen, creating an electrochemical gradient over the inner membrane that drives transmembrane transport and the ATP synthase. Cytochrome c oxidase is the component of the respiratory chain that catalyzes the reduction of oxygen to water. Electrons originating from reduced cytochrome c in the intermembrane space (IMS) are transferred via the dinuclear copper A center (CU(A)) of subunit 2 and heme A of subunit 1 to the active site in subunit 1, a binuclear center (BNC) formed by heme A3 and copper B (CU(B)). The BNC reduces molecular oxygen to 2 water molecules using 4 electrons from cytochrome c in the IMS and 4 protons from the mitochondrial matrix.
  Evidence for the pathway: by similarity
